Participants:
- a ganglioside GD3 (d18:1(4E)) [ganglioside GD3(2−)]: CHEBI:78436; formula C53H88N3O29R, charge -2; SMILES *C(=O)N[C@@H](CO[C@@H]1O[C@H](CO)[C@@H](O[C@@H]2O[C@H](CO)[C@H](O)[C@H](O[C@]3(C(=O)[O-])C[C@H](O)[C@@H](NC(C)=O)[C@H]([C@H](O)[C@@H](CO)O[C@]4(C(=O)[O-])C[C@H](O)[C@@H](NC(C)=O)[C@H]([C@H](O)[C@H](O)CO)O4)O3)[C@H]2O)[C@H](O)[C@H]1O)[C@H](O)/C=C/CCCCCCCCCCCCC
- UDP-N-acetyl-alpha-D-galactosamine [UDP-N-acetyl-α-D-galactosamine(2−)]: CHEBI:67138; formula C17H25N3O17P2, charge -2; SMILES CC(=O)N[C@H]1[C@@H](OP(=O)([O-])OP(=O)([O-])OC[C@H]2O[C@@H](n3ccc(=O)[nH]c3=O)[C@H](O)[C@@H]2O)O[C@H](CO)[C@H](O)[C@@H]1O
- a ganglioside GD2 (d18:1(4E)) [β-GalNAc-(1→4)-[α-Neu5Ac-(2→8)-α-Neu5Ac-(2→3)]-β-Gal-(1→4)-β-Glc-(1↔1')-Cer(2−)]: CHEBI:78542; formula C61H101N4O34R, charge -2; SMILES *C(=O)N[C@@H](CO[C@@H]1O[C@H](CO)[C@@H](O[C@@H]2O[C@H](CO)[C@H](O[C@@H]3O[C@H](CO)[C@H](O)[C@H](O)[C@H]3NC(C)=O)[C@H](O[C@]3(C(=O)[O-])C[C@H](O)[C@@H](NC(C)=O)[C@H]([C@H](O)[C@@H](CO)O[C@]4(C(=O)[O-])C[C@H](O)[C@@H](NC(C)=O)[C@H]([C@H](O)[C@H](O)CO)O4)O3)[C@H]2O)[C@H](O)[C@H]1O)[C@H](O)/C=C/CCCCCCCCCCCCC
- UDP [UDP(3−)]: CHEBI:58223; formula C9H11N2O12P2, charge -3; SMILES O=c1ccn([C@@H]2O[C@H](COP(=O)([O-])OP(=O)([O-])[O-])[C@@H](O)[C@H]2O)c(=O)[nH]1
- H(+) [hydron]: CHEBI:15378; formula H, charge 1; SMILES [H+]
Reaction SMILES (left to right): *C(=O)N[C@@H](CO[C@@H]1O[C@H](CO)[C@@H](O[C@@H]2O[C@H](CO)[C@H](O)[C@H](O[C@]3(C(=O)[O-])C[C@H](O)[C@@H](NC(C)=O)[C@]([H])([C@H](O)[C@@H](CO)O[C@]4(C(=O)[O-])C[C@H](O)[C@@H](NC(C)=O)[C@]([H])([C@H](O)[C@H](O)CO)O4)O3)[C@H]2O)[C@H](O)[C@H]1O)[C@H](O)/C=C/CCCCCCCCCCCCC.CC(=O)N[C@H]1[C@@H](OP(=O)([O-])OP(=O)([O-])OC[C@H]2O[C@@H](N3C=CC(=O)NC3=O)[C@H](O)[C@@H]2O)O[C@H](CO)[C@H](O)[C@@H]1O>>*C(=O)N[C@@H](CO[C@@H]1O[C@H](CO)[C@@H](O[C@@H]2O[C@H](CO)[C@H](O[C@@H]3O[C@H](CO)[C@H](O)[C@H](O)[C@H]3NC(C)=O)[C@H](O[C@]3(C(=O)[O-])C[C@H](O)[C@@H](NC(C)=O)[C@]([H])([C@H](O)[C@@H](CO)O[C@]4(C(=O)[O-])C[C@H](O)[C@@H](NC(C)=O)[C@]([H])([C@H](O)[C@H](O)CO)O4)O3)[C@H]2O)[C@H](O)[C@H]1O)[C@H](O)/C=C/CCCCCCCCCCCCC.O=C1C=CN([C@@H]2O[C@H](COP(=O)([O-])OP(=O)([O-])[O-])[C@@H](O)[C@H]2O)C(=O)N1.[H+]
Status: approved, chemically balanced.

Enzymes curated in Swiss-Prot (3 proteins, 3 organisms):
- Homo sapiens (Human): B4GALNT1, Beta-1,4 N-acetylgalactosaminyltransferase 1 (Q00973; physiological direction left-to-right; experimental; PMID:7890749)
- Rattus norvegicus (Rat): B4galnt1, Beta-1,4 N-acetylgalactosaminyltransferase 1 (Q10468; physiological direction left-to-right; experimental; PMID:7980468)
- Mus musculus (Mouse): B4galnt1, Beta-1,4 N-acetylgalactosaminyltransferase 1 (Q09200; physiological direction left-to-right; by similarity)

Literature: PMID:7980468

These participants make up RHEA:41816: a ganglioside GD3 (d18:1(4E)) + UDP-N-acetyl-alpha-D-galactosamine = a ganglioside GD2 (d18:1(4E)) + UDP + H(+)
Cross-references: MetaCyc RXN-18274
Specific form of: a ganglioside GD3 + UDP-N-acetyl-alpha-D-galactosamine = a ganglioside GD2 + UDP + H(+) (RHEA:43272)
